NadQ - Caulobacterales
Caulobacterales, RegPrecise 3

Biological process: NAD biosynthesis
Regulator family: NadQ
Regulator type: Transcription factor
Regulation mode: repressor
Genomes: Caulobacter crescentus CB15 (7 genes); Caulobacter sp. K31 (7 genes); Phenylobacterium zucineum HLK1 (6 genes); Caulobacter segnis ATCC 21756 (6 genes)
Most common sites: TAAGCCTCAACCTGAGCATAA, TTATGCTCACTTTCAGCATAA, AAATGCTCACTTTGAGCATAA, TTATGCTCAGTTTCAGCATAA, TAAGGCTCACTCTGAGCATAT, TTTTGCTCAATTTCAGCATAA

Regulated gene orthologs, most conserved first:
- proA (Gamma-glutamyl phosphate reductase (EC 1.2.1.41)): 4 of 4 genomes (CC3430, Caul_4717, PHZ_c0252, Cseg_0251)
- nadD (Nicotinate-nucleotide adenylyltransferase (EC 2.7.7.18) ## bacterial NadD family): 4 of 4 genomes (CC3431, Caul_4718, PHZ_c0251, Cseg_0250)
- nadA (Quinolinate synthetase (EC 4.1.99.-)): 4 of 4 genomes (CC2912, Caul_4308, PHZ_c2607, Cseg_3422)
- nadB (L-aspartate oxidase): 4 of 4 genomes (CC2913, Caul_4309, PHZ_c2608, Cseg_3423)
- nadC (Quinolinate phosphoribosyltransferase [decarboxylating] (EC 2.4.2.19)): 4 of 4 genomes (CC2915, Caul_4311, PHZ_c2609, Cseg_3424)
- nadE (NAD synthetase (EC 6.3.1.5) / Glutamine amidotransferase chain of NAD synthetase): 4 of 4 genomes (CC3619, Caul_4914, PHZ_c1931, Cseg_4105)
